# CDC2-CCNB1-CCNF complex

Organism: Homo sapiens

## Subunits
G2/mitotic-specific cyclin-B1 (CCNB1, UniProt P14635). Essential for the control of the cell cycle at the G2/M (mitosis) transition.
Cyclin-F (CCNF, UniProt P41002). Substrate recognition component of a SCF (SKP1-CUL1-F-box protein) E3 ubiquitin-protein ligase complex which mediates the ubiquitination and subsequent proteasomal degradation of CP110 during G2 phase, thereby acting as an inhibitor of centrosome reduplication.
Cell division protein kinase 1 (CDK1, UniProt P06493), EC 2.7.11.22; 2.7.11.23. Plays a key role in the control of the eukaryotic cell cycle. It is required in higher cells for entry into S-phase and mitosis. p34 is a component of the kinase complex that phosphorylates the repetitive C-terminus of RNA polymerase II